# small Cajal body-specific RNA 9
KEGG ortholog K27168
Symbol: SCARNA9

[Genes in model organisms]
* Homo sapiens (human): SCARNA9L, 124900892, 124901826, SCARNA9
